SynGO synapse annotation of Dnajc5
GO-CAM causal activity model. Organism: Mus musculus.
Rationale: Abstract: "Thus, SNAP-25 function is maintained during rapid SNARE cycles by equilibrium between CSPα-dependent chaperoning and ubiquitin-dependent degradation, revealing unique protein quality-control machinery within the presynaptic compartment." 29/01/2018 Pim - Although the data in Fig.6 show the direct role ofCSPα/DNAJC5 in the chaperoning in a cell free system. The relevance for and occurence in vivo is suggested by the IP data in Fig.5. Here SNAP-25 IP resulted in selective CSPα, Hsc70 and SGT or SNARE proteins pulldown from brain homogenates. - Effects on synaptic transmission is not shown in these or other data since the CSP KO is lethal. A role in SV exocytosis is proposed by the authors. This may be a reasonable inference, but I decided not to annotate to term 'regulation of synaptic vesicle exocytosis'.. Experimental description: "CSPα-knockout mice18 were bred as a pure line..."
Gene products: Dnajc5

Annotated activities:
1. activity of Dnajc5 [cell fractionation, cell-based assay, cell-free assay, confocal microscopy, knockout, over expression analysis, qualitative western immunoblotting: PMID 21151134]
   part of: protein folding (occurs in presynapse (part of cerebral cortex)) [PMID 21151134]
2. activity of Dnajc5 [cell fractionation, cell-based assay, cell-free assay, confocal microscopy, knockout, over expression analysis, qualitative western immunoblotting: PMID 21151134]
   part of: protein folding (occurs in presynapse) [PMID 21151134]